# Nfa21130 regulon

Organism: Nocardia farcinica IFM 10152
Source: RegPrecise 3
Regulator type: Transcription factor
Size: 1 genes in 1 operons
Method: comparative genomics reconstruction; positions are relative to the first gene's start codon

Regulated operons:
- pcaC. Site: GAAATGGCCCAT-(12)-GGAATGGACCAT at -69 (score 9.3). Genes: pcaC (nfa21120): 4-carboxymuconolactone decarboxylase domain/alkylhydroperoxidase AhpD family core domain protein.

Biological process: Metabolite transport
Regulator family: GntR/MocR
Regulator locus tag: nfa21130
Regulog: Nfa21130 - Nocardiaceae
